Regulon: L21_leader regulon
Species: Clostridium acetobutylicum ATCC 824
Database: RegPrecise 3
Biological process: Ribosome biogenesis
Regulator family: RF00559
Regulog: L21_leader - Clostridiaceae
Regulator type: RNA regulatory element
Size: 3 genes in 1 operons
Method: comparative genomics reconstruction; positions are relative to the first gene's start codon

Regulated operons:
- rplU-ysxB-rpmA. Element: CACATGTAGACCGCA... at -90 (score 28.8). Genes: rplU (CAC1257): LSU ribosomal protein L21p; ysxB (CAC1258): FIG139598: Potential ribosomal protein; rpmA (CAC1259): LSU ribosomal protein L27p.
